Myo18a (MGI:MGI:2667185)
Organism: Mus musculus
Type: Gene Ontology causal activity model

Annotated activities:
- Myo18a acts causally upstream of or within cellular response to type II interferon [direct assay: PMID 19144319]
Other statements:
- Myo18a (located in cytoskeleton) [direct assay: PMID 10733906]
- Myo18a (located in phagocytic vesicle) [direct assay: PMID 19144319]